Organism: Homo sapiens
Source: UniProt family, family

Members (3):
1. POLR1H, POLR2I, POLR3K

Category: Archaeal RpoM/eukaryotic RPA12/RPB9/RPC11 RNA polymerase